# CD4
Organism: Homo sapiens
Identifier: P01730
Protein name: T-cell surface glycoprotein CD4

Regulation collected from pathway and interaction resources:
LCK (Tyrosine-protein kinase Lck) acts on CD4 [BioGRID, Cui2007, HINT, HPRD, IntAct, KEGG, Lit-BM-17, NetPath, PhosphoPoint, SPIKE, Wang; PMID 11854499, 12007789, 14500983, 16888650, 17005671, 17653867, 8246987, 8104794, 15047060, 12601806, 16189514, 3262426]
IL16 (Pro-interleukin-16) activates CD4 [CellChatDB, CellTalkDB, DIP, DLRP, EMBRACE, Fantom5, HPRD, ICELLNET, InnateDB, KEGG, Kirouac2010, Ramilowski2015, SPIKE, STRING, connectomeDB2020, iTALK; PMID 1851800, 7910967, 10438516, 7615501, 791, 16189514]
CCR5 (C-C chemokine receptor type 5) activates CD4 [HINT, HPRD, IntAct, SPIKE, Wang; PMID 10816381, 15660419, 30542158, 17145710]
HLA-DPA1 (HLA class II histocompatibility antigen, DP alpha 1 chain) activates CD4 [CellChatDB, HPRD, SPIKE, Wang; PMID 12899833, 16189514]
HLA-DQB1 (HLA class II histocompatibility antigen, DQ beta 1 chain) activates CD4 [CellChatDB, HPRD, SPIKE, Wang; PMID 11535811, 16189514]
HLA-DRA (HLA class II histocompatibility antigen, DR alpha chain) acts on CD4 [CellChatDB, HINT, Wang; PMID 21900604, 22431638]
HLA-DRB1 (HLA class II histocompatibility antigen, DRB1 beta chain) acts on CD4 [CellChatDB, HINT, Wang, iTALK; PMID 21900604, 22431638]
PIP (Prolactin-inducible protein) acts on CD4 [CellTalkDB, Cellinker, Fantom5, HPRD, InnateDB, Ramilowski2015, SPIKE, connectomeDB2020, iTALK; PMID 10820003, 16189514]
PRKCA (Protein kinase C alpha type) acts on CD4 [PhosphoSite, iPTMnet, phosphoELM; PMID 15494497, 1674746]
PTK2 (Focal adhesion kinase 1) acts on CD4 [HINT, PhosphoPoint, SPIKE; PMID 18078954, 16189514]
BTRC+CUL1+SKP1 complex inhibits CD4 [SIGNOR; PMID 11893391]
CD28 (T-cell-specific surface glycoprotein CD28) inhibits CD4 [HPRD, Wang; PMID 7539755]
CHEBI:166824+CHEBI:53000+HLA-DMA+HLA-DMB complex activates CD4 [SIGNOR; PMID 31001252]
CHEBI:166824+CHEBI:53000+HLA-DMA+HLA-DOB complex activates CD4 [SIGNOR; PMID 31001252]
CHEBI:166824+CHEBI:53000+HLA-DMA+HLA-DPB1 complex activates CD4 [SIGNOR; PMID 31001252]
CHEBI:166824+CHEBI:53000+HLA-DMA+HLA-DQB1 complex activates CD4 [SIGNOR; PMID 31001252]
CHEBI:166824+CHEBI:53000+HLA-DMA+HLA-DQB2 complex activates CD4 [SIGNOR; PMID 31001252]
CHEBI:166824+CHEBI:53000+HLA-DMA+HLA-DRB1 complex activates CD4 [SIGNOR; PMID 31001252]
CHEBI:166824+CHEBI:53000+HLA-DMA+HLA-DRB1 complex activates CD4 [SIGNOR; PMID 31001252]
CHEBI:166824+CHEBI:53000+HLA-DMA+HLA-DRB3 complex activates CD4 [SIGNOR; PMID 31001252]
CHEBI:166824+CHEBI:53000+HLA-DMA+HLA-DRB4 complex activates CD4 [SIGNOR; PMID 31001252]
CHEBI:166824+CHEBI:53000+HLA-DMA+HLA-DRB5 complex activates CD4 [SIGNOR; PMID 31001252]
CHEBI:166824+CHEBI:53000+HLA-DMB+HLA-DOA complex activates CD4 [SIGNOR; PMID 31001252]
CHEBI:166824+CHEBI:53000+HLA-DMB+HLA-DPA1 complex activates CD4 [SIGNOR; PMID 31001252]
CHEBI:166824+CHEBI:53000+HLA-DMB+HLA-DQA1 complex activates CD4 [SIGNOR; PMID 31001252]
CHEBI:166824+CHEBI:53000+HLA-DMB+HLA-DQA2 complex activates CD4 [SIGNOR; PMID 31001252]
CHEBI:166824+CHEBI:53000+HLA-DMB+HLA-DRA complex activates CD4 [SIGNOR; PMID 31001252]
CHEBI:166824+CHEBI:53000+HLA-DOA+HLA-DOB complex activates CD4 [SIGNOR; PMID 31001252]
CHEBI:166824+CHEBI:53000+HLA-DOA+HLA-DPB1 complex activates CD4 [SIGNOR; PMID 31001252]
CHEBI:166824+CHEBI:53000+HLA-DOA+HLA-DQB1 complex activates CD4 [SIGNOR; PMID 31001252]
CHEBI:166824+CHEBI:53000+HLA-DOA+HLA-DQB2 complex activates CD4 [SIGNOR; PMID 31001252]
CHEBI:166824+CHEBI:53000+HLA-DOA+HLA-DRB1 complex activates CD4 [SIGNOR; PMID 31001252]
CHEBI:166824+CHEBI:53000+HLA-DOA+HLA-DRB1 complex activates CD4 [SIGNOR; PMID 31001252]
CHEBI:166824+CHEBI:53000+HLA-DOA+HLA-DRB3 complex activates CD4 [SIGNOR; PMID 31001252]
CHEBI:166824+CHEBI:53000+HLA-DOA+HLA-DRB4 complex activates CD4 [SIGNOR; PMID 31001252]
CHEBI:166824+CHEBI:53000+HLA-DOA+HLA-DRB5 complex activates CD4 [SIGNOR; PMID 31001252]
CHEBI:166824+CHEBI:53000+HLA-DOB+HLA-DPA1 complex activates CD4 [SIGNOR; PMID 31001252]
CHEBI:166824+CHEBI:53000+HLA-DOB+HLA-DQA1 complex activates CD4 [SIGNOR; PMID 31001252]
CHEBI:166824+CHEBI:53000+HLA-DOB+HLA-DQA2 complex activates CD4 [SIGNOR; PMID 31001252]
CHEBI:166824+CHEBI:53000+HLA-DOB+HLA-DRA complex activates CD4 [SIGNOR; PMID 31001252]
CHEBI:166824+CHEBI:53000+HLA-DPA1+HLA-DPB1 complex activates CD4 [SIGNOR; PMID 31001252]
CHEBI:166824+CHEBI:53000+HLA-DPA1+HLA-DQB1 complex activates CD4 [SIGNOR; PMID 31001252]
CHEBI:166824+CHEBI:53000+HLA-DPA1+HLA-DQB2 complex activates CD4 [SIGNOR; PMID 31001252]
CHEBI:166824+CHEBI:53000+HLA-DPA1+HLA-DRB1 complex activates CD4 [SIGNOR; PMID 31001252]
CHEBI:166824+CHEBI:53000+HLA-DPA1+HLA-DRB1 complex activates CD4 [SIGNOR; PMID 31001252]
CHEBI:166824+CHEBI:53000+HLA-DPA1+HLA-DRB3 complex activates CD4 [SIGNOR; PMID 31001252]
CHEBI:166824+CHEBI:53000+HLA-DPA1+HLA-DRB4 complex activates CD4 [SIGNOR; PMID 31001252]
CHEBI:166824+CHEBI:53000+HLA-DPA1+HLA-DRB5 complex activates CD4 [SIGNOR; PMID 31001252]
CHEBI:166824+CHEBI:53000+HLA-DPB1+HLA-DQA1 complex activates CD4 [SIGNOR; PMID 31001252]
CHEBI:166824+CHEBI:53000+HLA-DPB1+HLA-DQA2 complex activates CD4 [SIGNOR; PMID 31001252]
CHEBI:166824+CHEBI:53000+HLA-DPB1+HLA-DRA complex activates CD4 [SIGNOR; PMID 31001252]
CHEBI:166824+CHEBI:53000+HLA-DQA1+HLA-DQB1 complex activates CD4 [SIGNOR; PMID 31001252]
CHEBI:166824+CHEBI:53000+HLA-DQA1+HLA-DQB2 complex activates CD4 [SIGNOR; PMID 31001252]
CHEBI:166824+CHEBI:53000+HLA-DQA1+HLA-DRB1 complex activates CD4 [SIGNOR; PMID 31001252]
CHEBI:166824+CHEBI:53000+HLA-DQA1+HLA-DRB1 complex activates CD4 [SIGNOR; PMID 31001252]
CHEBI:166824+CHEBI:53000+HLA-DQA1+HLA-DRB3 complex activates CD4 [SIGNOR; PMID 31001252]
CHEBI:166824+CHEBI:53000+HLA-DQA1+HLA-DRB4 complex activates CD4 [SIGNOR; PMID 31001252]
CHEBI:166824+CHEBI:53000+HLA-DQA1+HLA-DRB5 complex activates CD4 [SIGNOR; PMID 31001252]
CHEBI:166824+CHEBI:53000+HLA-DQA2+HLA-DQB1 complex activates CD4 [SIGNOR; PMID 31001252]
CHEBI:166824+CHEBI:53000+HLA-DQA2+HLA-DQB2 complex activates CD4 [SIGNOR; PMID 31001252]
CHEBI:166824+CHEBI:53000+HLA-DQA2+HLA-DRB1 complex activates CD4 [SIGNOR; PMID 31001252]
CHEBI:166824+CHEBI:53000+HLA-DQA2+HLA-DRB1 complex activates CD4 [SIGNOR; PMID 31001252]
CHEBI:166824+CHEBI:53000+HLA-DQA2+HLA-DRB3 complex activates CD4 [SIGNOR; PMID 31001252]
CHEBI:166824+CHEBI:53000+HLA-DQA2+HLA-DRB4 complex activates CD4 [SIGNOR; PMID 31001252]
CHEBI:166824+CHEBI:53000+HLA-DQA2+HLA-DRB5 complex activates CD4 [SIGNOR; PMID 31001252]
CHEBI:166824+CHEBI:53000+HLA-DQB1+HLA-DRA complex activates CD4 [SIGNOR; PMID 31001252]
CHEBI:166824+CHEBI:53000+HLA-DQB2+HLA-DRA complex activates CD4 [SIGNOR; PMID 31001252]
CHEBI:166824+CHEBI:53000+HLA-DRA+HLA-DRB1 complex activates CD4 [SIGNOR; PMID 31001252]
CHEBI:166824+CHEBI:53000+HLA-DRA+HLA-DRB1 complex activates CD4 [SIGNOR; PMID 31001252]
CHEBI:166824+CHEBI:53000+HLA-DRA+HLA-DRB3 complex activates CD4 [SIGNOR; PMID 31001252]
CHEBI:166824+CHEBI:53000+HLA-DRA+HLA-DRB4 complex activates CD4 [SIGNOR; PMID 31001252]
CHEBI:166824+CHEBI:53000+HLA-DRA+HLA-DRB5 complex activates CD4 [SIGNOR; PMID 31001252]
CXCL12 (Stromal cell-derived factor 1) acts on CD4 [CellTalkDB, Cellinker, EMBRACE, Fantom5, HPRD, Ramilowski2015, connectomeDB2020, iTALK; PMID 10600606]
HLA-DQA2 (HLA class II histocompatibility antigen, DQ alpha 2 chain) activates CD4 [CellChatDB, HPRD, Wang; PMID 11535811]
HLA-G (HLA class I histocompatibility antigen, alpha chain G) acts on CD4 [CellTalkDB, Fantom5, STRING, iTALK; PMID 32196115]
PTPRC (Receptor-type tyrosine-protein phosphatase C) activates CD4 [HPRD, Wang; PMID 1834739]
RUNX1 (Runt-related transcription factor 1) activates CD4 [SPIKE; PMID 17641686]
RUNX3 (Runt-related transcription factor 3) activates CD4 [SPIKE; PMID 17641686]
SIGLEC7 (Sialic acid-binding Ig-like lectin 7) acts on CD4 [Cellinker, Wojtowicz2020; PMID 32822567]
SLPI (Antileukoproteinase) acts on CD4 [CellTalkDB, EMBRACE, Fantom5, STRING, iTALK; PMID 32196115]
UFD1 (Ubiquitin recognition factor in ER-associated degradation protein 1) inhibits CD4 [SIGNOR; PMID 20442859]
Signalling regulators without a cited paper, each inhibits CD4: ARF1, CD80, CD86, CDR2, ENPEP, GNAI1, GNAI2, GNAI3, GNAO1, GNAZ, GNB1, GNG2, HES1, MYB, RGS1 [Wang]
Signalling regulators without a cited paper, each activates CD4: CCL5, CD40LG, CD8A, CSK, EIF2AK2, IL12B, IL12RB1, IL2, IL23A, IL23R, JAK2, MSN, OR10A4, PAG1, PDCD1, PLA2G6, PSMB10, PTPN6, TYK2 [Wang]; HLA-DMA [CellChatDB, KEGG, Wang]; HLA-DMB, HLA-DOA, HLA-DOB, HLA-DPB1, HLA-DQA1, HLA-DRB3, HLA-DRB4, HLA-DRB5 [CellChatDB, Wang]
GATA3 (Trans-acting T-cell-specific transcription factor GATA-3) induces transcription of CD4 [ExTRI, GEREDB, NTNU.Curated; PMID 18776904, 19542428, 19602726, 19801513, 20065998, 20696860, 20706986, 20809492, 21341258, 23310955, 24167278, 24813204]
RUNX1 (Runt-related transcription factor 1) represses transcription of CD4 [ExTRI, GEREDB, NTNU.Curated, PAZAR, DoRothEA confidence D; PMID 12464175, 12796513, 15034051, 16314494, 16652147, 18039856, 19180471, 19689732, 19917773, 24792354]
RUNX3 (Runt-related transcription factor 3) represses transcription of CD4 [ExTRI, GEREDB, NTNU.Curated; PMID 12796513, 14500656, 15034051, 16034110, 17878336, 19917777, 23310955, 24836425]
ZBTB7B (Zinc finger and BTB domain-containing protein 7B) induces transcription of CD4 [ExTRI, GEREDB, NTNU.Curated; PMID 17296789, 17878336, 18776907, 20544728, 21341258, 21435585, 23310955]
HES1 (Transcription factor HES-1) represses transcription of CD4 [ExTRI, GEREDB, TRRUST, DoRothEA confidence D; PMID 11287612, 18287091, 18852286, 9819403]
ELF1 (ETS-related transcription factor Elf-1) induces transcription of CD4 [ExTRI, GEREDB, TFactS; PMID 10347164, 10780882, 7935370]
ETS1 (Protein C-ets-1) induces transcription of CD4 [ExTRI, GEREDB, NTNU.Curated, PAZAR, RegNetwork, TFactS, TRED, DoRothEA confidence A; PMID 19917777, 8356078, 9780181]
MYB (Transcriptional activator Myb) activates (majority of sources) or inhibits CD4 [ExTRI, HOCOMOCO, JASPAR, NTNU.Curated, RegNetwork, TRED, TRRUST, DoRothEA confidence A; PMID 11287612, 1347906, 8398978]
TCF12 (Transcription factor 12) induces transcription of CD4 [ExTRI, NTNU.Curated; PMID 10508188, 15189737, 8355705]
ETS2 (Protein C-ets-2) induces transcription of CD4 [ExTRI, GEREDB, RegNetwork, TFactS, TRED, DoRothEA confidence D; PMID 11266125, 8356078]
TCF3 (Transcription factor E2-alpha) induces transcription of CD4 [ExTRI, NTNU.Curated, TRRUST, DoRothEA confidence D; PMID 17486074, 8355705]
TCF7 (Transcription factor 7) induces transcription of CD4 [GEREDB, NTNU.Curated, TFactS; PMID 16585583, 24836425]
AR (Androgen receptor) regulates transcription of CD4 [DoRothEA-reviews, DoRothEA confidence A; PMID 17721441]
CREB1 (Cyclic AMP-responsive element-binding protein 1) induces transcription of CD4 [ExTRI, NTNU.Curated, RegNetwork, TFactS, TRED, TRRD, TRRUST, DoRothEA confidence A; PMID 9765424]
CTNNB1 (Catenin beta-1) induces transcription of CD4 [TFactS; PMID 16585583]
EIF2AK2 (Interferon-induced, double-stranded RNA-activated protein kinase) regulates transcription of CD4 [TRRUST; PMID 8995707]
IKZF1 (DNA-binding protein Ikaros) induces transcription of CD4 [ExTRI, NTNU.Curated; PMID 18287091]
LEF1 (Lymphoid enhancer-binding factor 1) represses transcription of CD4 [ExTRI, NTNU.Curated; PMID 24836425]
LMO2 (Rhombotin-2) induces transcription of CD4 [ExTRI, NTNU.Curated; PMID 24792354]
MAZ (Myc-associated zinc finger protein) induces transcription of CD4 [ExTRI, NTNU.Curated, TRRUST, DoRothEA confidence D; PMID 7760814]
TFAP4 (Transcription factor AP-4) represses transcription of CD4 [ExTRI, NTNU.Curated; PMID 21873191]
ZEB1 (Zinc finger E-box-binding homeobox 1) represses transcription of CD4 [ExTRI, NTNU.Curated; PMID 10508188]
Phosphorylation at Ser433 by PRKCA [PhosphoSite, phosphoELM]
Phosphorylation at Ser440 by PRKCA [PhosphoSite]
Binding partners, no direction known: CD2 [HPRD, SPIKE; PMID 7539755, 16189514]; CD38 [HPRD, SPIKE; PMID 7539755, 16189514]; CD4 [DIP, HINT, HPRD, Lit-BM-17, NetPath; PMID 9168119, 12444132, 24990883, 15047060, 12601806]; CD44 [HPRD, SPIKE; PMID 7539755, 16189514]; CD82 [HPRD, SPIKE; PMID 7636191, 16189514]; CTSD [HPRD, SPIKE; PMID 11581410, 16189514]; FCGR3A [HPRD, SPIKE; PMID 11756173, 16189514]; LAT [HPRD, NetPath, SPIKE, Wang; PMID 10562325, 16189514]; LGALS1 [HPRD, InnateDB, SPIKE; PMID 10490978, 16189514]; SPG21 [HPRD, Lit-BM-17, SPIKE; PMID 11113139, 16189514]; TFRC [HPRD, SPIKE; PMID 14705953, 16189514]; TNFRSF10A [HPRD, SPIKE; PMID 7650480, 16189514]; UNC119 [HPRD, NetPath, SPIKE, Wang; PMID 14757743, 16189514]

Intercellular roles and location: adhesion, cell adhesion, cell surface, extracellular, intracellular, plasma membrane, plasma membrane transmembrane, receptor, transmembrane, transmembrane predicted
NetPath pathways: T Cell Receptor (TCR)
SignaLink pathways: T-cell receptor